Silver
Oncorhynchus mykiss, Comparative Toxicogenomics Database, MeSH D012834

Silver analog results in decreased expression of mRNA:
- ACTB, CDX4, CYP19B, GCG, GH1, GPX2, LHCGR, MSTN, NOS2A, OTOMP, PPARG, PRLR, RHO, RPS6, TF, TYR, UCN (PMID 22727896)

Silver analog results in increased expression of mRNA:
- ATP1A2, CBR1, CYP2K4, GNRH1, GPR4, IL1B, MMP2, PCK2, RPS5, SLC11A1, SLC2A4, SLC34A2, SPARC, SST, TNF, TP53 (PMID 22727896)

Silver results in increased expression of mRNA:
- CYP1A2 (PMID 20219766)
- G6PD (PMID 18394669)
- MT1X (PMID 12524046)
- MTB (PMID 17948801)
